SBML model, repository sybila/biodivine-boolean-models: Zerrouk2023 - Large scale computational modeling of the M1 synovial macrophage in rheumatoid arthritis (part 3 of 3)

Publication: PMID 38272919

Created by CaSQ 1.3.0

- angiogenesis_signal_phenotype: level 1 if sa229 = 1 or sa412 = 1 or sa2453 = 1 or sa2836 = 1 or sa152 = 1; otherwise 0
   inputs: NOS2_phosphorylated (activates), Hif1a (activates), CXCL12_M1 macrophage : Secreted components (activates), EDN1 (activates), OPN (activates)
- inflammation_signal_phenotype: level 1 if (csa40 = 1 or sa256 = 1 or sa248 = 1 or sa199 = 1 or sa165 = 1 or sa98 = 1 or sa15 = 1 or sa142 = 1 or csa9 = 1 or sa115 = 1 or sa2445 = 1 or sa2446 = 1 or sa2449 = 1 or sa2450 = 1 or sa2456 = 1 or sa2457 = 1 or sa2461 = 1 or sa3111 = 1 or sa3159 = 1 or sa3182 = 1 or sa2447 = 1 or sa2454 = 1 or sa107 = 1 or sa3655 = 1 or sa153 = 1 or sa160 = 1 or sa157 = 1 or sa2448 = 1) and sa400 = 0; otherwise 0
   inputs: C5a/C5aR1_complex (activates), CCL20 (activates), CCL4 (activates), CCL5 (activates), CD40 (activates), COX2_rna (activates), IL15 (activates), IRF7 (activates), RELA/NFKB1_complex_M1 macrophage : nucleus (activates), IRF5_ubiquitinated (activates), IL23_M1 macrophage : Secreted components (activates), IL12_M1 macrophage : Secreted components (activates), IFNb_M1 macrophage : Secreted components (activates), IFNa_M1 macrophage : Secreted components (activates), TNF_M1 macrophage : Secreted components (activates), IL18_M1 macrophage : Secreted components (activates), IL1B_M1 macrophage : Secreted components (activates), AREG (activates), SEMA4A (activates), ICAM1 (activates), IL6_M1 macrophage : Secreted components (activates), ARRB2 (inhibits), CCL2_M1 macrophage : Secreted components (activates), CCL3 (activates), LTA (activates), CXCL10 (activates), CXCL9 (activates), CXCL11 (activates), IFNg_M1 macrophage : Secreted components (activates)
- Matrix degradation_signal_phenotype: level 1 if (sa252 = 1 or sa220 = 1 or sa215 = 1) and sa2876 = 0; otherwise 0
   inputs: MMP3 (activates), MMP14 (activates), MMP9 (activates), vcan (inhibits)
- T cells activation_signal_phenotype: level 1 if sa165 = 1 or sa171 = 1 or sa168 = 1 or sa2455 = 1 or sa2450 = 1 or sa3182 = 1; otherwise 0
   inputs: CD40 (activates), CD86 (activates), CD80 (activates), CSF2_M1 macrophage : Secreted components (activates), IFNa_M1 macrophage : Secreted components (activates), ICAM1 (activates)
- proliferation/survival_M1_macrophage_phenotype: level 1 if (sa88 = 1 or sa103 = 1 or sa180 = 1 or sa2 = 1 or sa278 = 1 or sa92 = 1 or sa208 = 1 or sa208 = 1 or sa403 = 1 or sa404 = 1 or sa2446 = 1 or sa2452 = 1 or sa2454 = 1 or sa2455 = 1 or sa448 = 1 or sa300 = 1 or sa2447 = 1 or sa3367 = 1 or sa24 = 1) and sa347 = 0; otherwise 0
   inputs: XIAP (activates), CXCL1_M1 macrophage : Secreted components (activates), ERK1_phosphorylated_M1 macrophage : nucleus (activates), p38 MAP KINASE_phosphorylated_M1 macrophage : nucleus (activates), MDM2_phosphorylated (activates), cFLIP (activates), BCL3_rna (activates), c-FOS_M1 macrophage : Cytoplasm_active (activates), c-JUN_phosphorylated_M1 macrophage : Cytoplasm (activates), IL12_M1 macrophage : Secreted components (activates), IL8_M1 macrophage : Secreted components (activates), CCL2_M1 macrophage : Secreted components (activates), CSF2_M1 macrophage : Secreted components (activates), HBGEF (activates), p21_rna (activates), p15_rna (inhibits), IL6_M1 macrophage : Secreted components (activates), c-Myc_rna (activates), p38 MAP KINASE_phosphorylated_M1 macrophage : Cytoplasm (activates)
- osteoclastogenesis_M1_macrophage_phenotype: level 1 if sa403 = 1 or sa404 = 1 or sa2461 = 1 or sa54 = 1 or sa2448 = 1; otherwise 0
   inputs: c-FOS_M1 macrophage : Cytoplasm_active (activates), c-JUN_phosphorylated_M1 macrophage : Cytoplasm (activates), IL1B_M1 macrophage : Secreted components (activates), AP-1_phosphorylated (activates), IFNg_M1 macrophage : Secreted components (activates)
- IFNa_M1 macrophage : Extracellular Space: level 1 if sa2450 = 1; otherwise 0
   inputs: IFNa_M1 macrophage : Secreted components (activates)
- IFNb_M1 macrophage : Extracellular Space: level 1 if sa2449 = 1; otherwise 0
   inputs: IFNb_M1 macrophage : Secreted components (activates)
- MDM2_phosphorylated: level 1 if sa123 = 1; otherwise 0
   inputs: AKT1 (activates)
   Reference hsa04151+207
- p53_phosphorylated: level 1 if sa278 = 0; otherwise 0
   inputs: MDM2_phosphorylated (inhibits)
   Reference hsa04151+4193 Reference hsa04010+1432 Reference hsa04115+4193
- BCL2L1_M1 macrophage :Mitochondria: level 1 if csa49 = 1 and csa54 = 1; otherwise 0
   inputs: STAT1/STAT2/IRF9_complex (activates), STAT1/STAT1_complex (activates)
   Reference hsa04630+598
- BCL2L1_M1 macrophage :Mitochondria_active: level 1 if sa281 = 1 and sa233 = 0 and sa286 = 0; otherwise 0
   inputs: BCL2L1_M1 macrophage :Mitochondria (activates), BAD (inhibits), Bim (inhibits)
   Reference hsa04151+598 Reference hsa04210+10018
- Mcl1_rna: level 1 if csa49 = 1 and csa54 = 1 and csa9 = 1 and sa180 = 1; otherwise 0
   inputs: STAT1/STAT2/IRF9_complex (activates), STAT1/STAT1_complex (activates), RELA/NFKB1_complex_M1 macrophage : nucleus (activates), ERK1_phosphorylated_M1 macrophage : nucleus (activates)
   PMID 24099156
   Reference hsa04151+4170 Reference hsa04630+4170
- Bim: level 1 if sa435 = 1; otherwise 0
   inputs: FOXO_M1 macrophage : nucleus (activates)
- IFNg_M1 macrophage : Extracellular Space: level 1 if sa2448 = 1; otherwise 0
   inputs: IFNg_M1 macrophage : Secreted components (activates)
- STAT1: level 1 if csa464 = 1 or csa462 = 1 or sa3825 = 1 or sa3818 = 1; otherwise 0
   inputs: JAK1/JAK2_complex (activates), JAK1/TYK2_complex (activates), JAK1 (activates), JAK2 (activates)
   Reference hsa04630+6772
- SOS1: level 1 if csa57 = 1; otherwise 0
   inputs: SHP2/GRB2_complex (activates)
   Reference hsa04630+6654
- HRAS: level 1 if sa295 = 1; otherwise 0
   inputs: SOS1 (activates)
   PMID 26617336
   Reference hsa04630+3265
- p21_rna: level 1 if csa54 = 1 and csa49 = 1 and csa63 = 1 and csa9 = 1; otherwise 0
   inputs: STAT1/STAT1_complex (activates), STAT1/STAT2/IRF9_complex (activates), NICD/CSL/SKIP/MAML1/ep300_complex (activates), RELA/NFKB1_complex_M1 macrophage : nucleus (activates)
   PMID 19091404
   Reference hsa04630+1026
- NICD: level 1 if sa308 = 1; otherwise 0
   inputs: NCID (activates)
   Reference hsa04330+4851
- NCID: level 1 if csa60 = 1 and csa62 = 1; otherwise 0
   inputs: notch1/JAG1_complex (activates), gamma secretase complex_complex (activates)
- HES1_rna: level 1 if csa63 = 1; otherwise 0
   inputs: NICD/CSL/SKIP/MAML1/ep300_complex (activates)
   Reference hsa04330+3280
- HEY1_rna: level 1 if csa63 = 1; otherwise 0
   inputs: NICD/CSL/SKIP/MAML1/ep300_complex (activates)
   Reference hsa04330+43462
- IL10_rna: level 1 if csa66 = 1 and sa435 = 1; otherwise 0
   inputs: STAT3/STAT3_complex (activates), FOXO_M1 macrophage : nucleus (activates)
   PMID 25187566, PMID 27413250
- STAT3: level 1 if csa462 = 1 or sa3818 = 1 or sa3825 = 1; otherwise 0
   inputs: JAK1/TYK2_complex (activates), JAK2 (activates), JAK1 (activates)
   PMID 27734410, PMID 16622035, PMID 22215012
   Reference hsa04630+6774 https://www.sinobiological.com/pathways/il12-signaling-pathway
- IL23_M1 macrophage : Extracellular Space: level 1 if sa2445 = 1; otherwise 0
   inputs: IL23_M1 macrophage : Secreted components (activates)
- p15_rna: level 1 if sa435 = 1 and sa3367 = 0; otherwise 0
   inputs: c-Myc_rna (inhibits), FOXO_M1 macrophage : nucleus (activates)
   Reference hsa04350+1030
- SARA: level 1 if (csa71 = 1 or csa306 = 1) and csa59 = 1 and sa3835 = 0; otherwise 0
   inputs: SMAD2/SARA_complex (activates), ACVR2A/ACVR2B/INHBA_complex (activates), ACVR2A/ACVR2B/INHBB_complex (activates), SMAD7 (inhibits)
   PMID 31416681
   Reference hsa04350+7046
- SMAD2_phosphorylated: level 1 if (csa71 = 1 or csa306 = 1) and csa59 = 1 and sa3835 = 0; otherwise 0
   inputs: SMAD2/SARA_complex (activates), ACVR2A/ACVR2B/INHBA_complex (activates), ACVR2A/ACVR2B/INHBB_complex (activates), SMAD7 (inhibits)
   PMID 31416681
   Reference hsa04350+7046
- SOCS3_rna: level 1 if csa9 = 1 and sa54 = 1 and csa66 = 1; otherwise 0
   inputs: RELA/NFKB1_complex_M1 macrophage : nucleus (activates), AP-1_phosphorylated (activates), STAT3/STAT3_complex (activates)
   PMID 25120543, PMID 15998644
   Reference hsa04668+9021
- CCL2_M1 macrophage : Extracellular Space: level 1 if sa2454 = 1; otherwise 0
   inputs: CCL2_M1 macrophage : Secreted components (activates)
- CSF1_rna: level 1 if csa9 = 1 and sa54 = 1; otherwise 0
   inputs: RELA/NFKB1_complex_M1 macrophage : nucleus (activates), AP-1_phosphorylated (activates)
   Reference hsa04668+1435
- STAT4: level 1 if csa460 = 1 or sa3825 = 1; otherwise 0
   inputs: JAK2/TYK2_complex (activates), JAK1 (activates)
   https://www.sinobiological.com/pathways/il12-signaling-pathway
- IL4_rna: level 1 if csa66 = 1; otherwise 0
   inputs: STAT3/STAT3_complex (activates)
   PMID 31481496
- Vegfa_rna: level 1 if sa192 = 1 and csa9 = 1 and csa66 = 1; otherwise 0
   inputs: NFAT5 (activates), RELA/NFKB1_complex_M1 macrophage : nucleus (activates), STAT3/STAT3_complex (activates)
   PMID 27520842, PMID 16007214
   Reference hsa04668+7424
- Vegfb_rna: level 1 if sa192 = 1 and csa9 = 1 and csa84 = 1; otherwise 0
   inputs: NFAT5 (activates), RELA/NFKB1_complex_M1 macrophage : nucleus (activates), STAT4/STAT4_complex (activates)
   PMID 27520842, PMID 16007214
   Reference hsa04668+7424
- CXCL12_M1 macrophage : Extracellular Space: level 1 if sa2453 = 1; otherwise 0
   inputs: CXCL12_M1 macrophage : Secreted components (activates)
- ARRB2: level 1 if csa85 = 1 or csa272 = 1 or csa276 = 1; otherwise 0
   inputs: ACKR3/CXCL12_complex (activates), CCL21/CCR7_complex (activates), CXCL13/ACKR4_complex (activates)
   PMID 22457824, PMID 24319779
   Reference hsa04062+409
- GNAI3: level 1 if (csa86 = 1 or csa92 = 1 or csa272 = 1 or csa377 = 1) and csa88 = 1; otherwise 0
   inputs: GNB/GNG/GNAI3_complex (activates), CCL2/CCR2_complex (activates), CXCR1/IL8_complex (activates), CCL21/CCR7_complex (activates), CXCL1/CXCR1_complex (activates)
   Reference hsa04062+1230 Reference hsa04062+3577
- c-FOS_M1 macrophage : Cytoplasm_active: level 1 if sa406 = 1 and sa407 = 1; otherwise 0
   inputs: c-FOS_M1 macrophage : Cytoplasm (activates), TSG6 (activates)
   PMID 7876106
- c-JUN_phosphorylated_M1 macrophage : Cytoplasm: level 1 if (sa62 = 1 or sa52 = 1) and sa405 = 1; otherwise 0
   inputs: c-JUN (activates), JNK1_phosphorylated_M1 macrophage : Cytoplasm (activates), ERK1_phosphorylated_M1 macrophage : Cytoplasm (activates)
   PMID 11242034, PMID 22606284
- c-JUN: level 1 if csa9 = 1 and sa63 = 1; otherwise 0
   inputs: RELA/NFKB1_complex_M1 macrophage : nucleus (activates), JNK1_phosphorylated_M1 macrophage : nucleus (activates)
   Reference hsa04668+3725
- c-FOS_M1 macrophage : Cytoplasm: level 1 if csa9 = 1; otherwise 0
   inputs: RELA/NFKB1_complex_M1 macrophage : nucleus (activates)
   Reference hsa04668+2353
- c-FOS_M1 macrophage : nucleus: level 1 if sa403 = 1; otherwise 0
   inputs: c-FOS_M1 macrophage : Cytoplasm_active (activates)
- c-JUN_phosphorylated_M1 macrophage : nucleus: level 1 if sa404 = 1; otherwise 0
   inputs: c-JUN_phosphorylated_M1 macrophage : Cytoplasm (activates)
- IL18_M1 macrophage : Cytoplasm: level 1 if sa192 = 1; otherwise 0
   inputs: NFAT5 (activates)
   PMID 21629436
- IL1B_M1 macrophage : Cytoplasm: level 1 if csa9 = 1 and sa192 = 1 and sa54 = 1; otherwise 0
   inputs: RELA/NFKB1_complex_M1 macrophage : nucleus (activates), NFAT5 (activates), AP-1_phosphorylated (activates)
   PMID 21629436
   Reference hsa04064+3553 Reference hsa04620+3553 Reference hsa04668+3553
- NLRP3: level 1 if csa9 = 1; otherwise 0
   inputs: RELA/NFKB1_complex_M1 macrophage : nucleus (activates)
   PMID 31036962
- FAS: level 1 if sa54 = 1 and csa9 = 1; otherwise 0
   inputs: AP-1_phosphorylated (activates), RELA/NFKB1_complex_M1 macrophage : nucleus (activates)
   Reference hsa04668+355
- DAXX: level 1 if csa91 = 1; otherwise 0
   inputs: FASL/FAS_complex (activates)
   Reference hsa04210+355
- FOXO_M1 macrophage : Cytoplasm: level 1 if sa123 = 0; otherwise 0
   inputs: AKT1 (inhibits)
   Reference hsa04151+207
- FOXO_M1 macrophage : nucleus: level 1 if sa433 = 1 and sa123 = 0 or sa435 = 1 and sa437 = 1; otherwise 0
   inputs: FOXO_M1 macrophage : Cytoplasm (activates), AKT1 (inhibits), FOXO_M1 macrophage : nucleus (activates), Sirt1 (activates)
   PMID 21440011, PMID 16076959
   Reference hsa04151+207 Reference hsa04210+331
- IL8_M1 macrophage : Extracellular Space: level 1 if sa2452 = 1; otherwise 0
   inputs: IL8_M1 macrophage : Secreted components (activates)
- Src: level 1 if sa402 = 1; otherwise 0
   inputs: GNAI3 (activates)
   Reference hsa04062+6714
- IL23_M1 macrophage : Secreted components: level 1 if csa9 = 1 and sa54 = 1; otherwise 0
   inputs: RELA/NFKB1_complex_M1 macrophage : nucleus (activates), AP-1_phosphorylated (activates)
   PMID 21515794
- IL12_M1 macrophage : Secreted components: level 1 if csa9 = 1 and sa54 = 1; otherwise 0
   inputs: RELA/NFKB1_complex_M1 macrophage : nucleus (activates), AP-1_phosphorylated (activates)
   PMID 7565674, PMID 11955951
   Reference hsa04620+3592 Reference hsa04620+3663
- IL6_M1 macrophage : Secreted components: level 1 if sa192 = 1 and csa9 = 1; otherwise 0
   inputs: NFAT5 (activates), RELA/NFKB1_complex_M1 macrophage : nucleus (activates)
   Reference hsa04620+3569 Reference hsa04668+K05405 Reference hsa04024+5594
- IFNg_M1 macrophage : Secreted components: level 1 if csa9 = 1 and sa192 = 1 and csa84 = 1; otherwise 0
   inputs: RELA/NFKB1_complex_M1 macrophage : nucleus (activates), NFAT5 (activates), STAT4/STAT4_complex (activates)
   PMID 9374532
   Reference hsa04658+3458
- IFNb_M1 macrophage : Secreted components: level 1 if sa142 = 1 and sa139 = 1; otherwise 0
   inputs: IRF7 (activates), IRF3_phosphorylated (activates)
   Reference hsa04620+3661 Reference hsa04620+3665
- IFNa_M1 macrophage : Secreted components: level 1 if sa142 = 1 and sa139 = 1; otherwise 0
   inputs: IRF7 (activates), IRF3_phosphorylated (activates)
   Reference hsa04620+3661
- FASL_M1 macrophage : Secreted components: level 1 if sa54 = 1; otherwise 0
   inputs: AP-1_phosphorylated (activates)
- IL8_M1 macrophage : Secreted components: level 1 if csa9 = 1 and sa54 = 1; otherwise 0
   inputs: RELA/NFKB1_complex_M1 macrophage : nucleus (activates), AP-1_phosphorylated (activates)
   Reference hsa04064+3576 Reference hsa04620+3576 Reference hsa04620+3663
- CXCL12_M1 macrophage : Secreted components: level 1 if csa89 = 1; otherwise 0
   inputs: HIF1_complex (activates)
   PMID 24099156
- CCL2_M1 macrophage : Secreted components: level 1 if csa9 = 1 and sa192 = 1 and sa54 = 1; otherwise 0
   inputs: RELA/NFKB1_complex_M1 macrophage : nucleus (activates), NFAT5 (activates), AP-1_phosphorylated (activates)
   PMID 23583295, PMID 28192374, PMID 27413250
   Reference hsa04668+6347
- CSF2_M1 macrophage : Secreted components: level 1 if csa9 = 1 and sa54 = 1 and sa192 = 1; otherwise 0
   inputs: RELA/NFKB1_complex_M1 macrophage : nucleus (activates), AP-1_phosphorylated (activates), NFAT5 (activates)
   PMID 2406568, PMID 28396011
   Reference hsa04668+K05427 Reference hsa04668+1437
- TNF_M1 macrophage : Secreted components: level 1 if sa80 = 1; otherwise 0
   inputs: TNFA_rna (activates)
- IL18_M1 macrophage : Secreted components: level 1 if sa419 = 1 and csa90 = 1; otherwise 0
   inputs: IL18_M1 macrophage : Cytoplasm (activates), NLRP3 INFLAMMASOME_complex (activates)
   PMID 31036962
- IL1B_M1 macrophage : Secreted components: level 1 if sa420 = 1 and csa90 = 1; otherwise 0
   inputs: IL1B_M1 macrophage : Cytoplasm (activates), NLRP3 INFLAMMASOME_complex (activates)
   PMID 31036962
- CD84: level 1 if csa66 = 1; otherwise 0
   inputs: STAT3/STAT3_complex (activates)
   Chea : TF binding sites profiles
- IKK2_phosphorylated: level 1 if sa2541 = 1; otherwise 0
   inputs: PRKCQ (activates)
   PMID 10648602
- NFKBIE: level 1 if csa280 = 1 and csa279 = 1; otherwise 0
   inputs: RELA/NFKB1/NFKBIE_complex (activates), IKK1/IKK2_complex (activates)
   PMID 17047224, PMID 15352157
- PTK2: level 1 if csa298 = 1; otherwise 0
   inputs: ITGB1/ITGA1/col4a_complex (activates)
- EDN1: level 1 if csa9 = 1; otherwise 0
   inputs: RELA/NFKB1_complex_M1 macrophage : nucleus (activates)
   Reference hsa04668+1906
- vcan: level 1 if csa84 = 1; otherwise 0
   inputs: STAT4/STAT4_complex (activates)
   Chea : TF binding sites profiles
- AREG: level 1 if csa66 = 1; otherwise 0
   inputs: STAT3/STAT3_complex (activates)
   Chea : TF binding sites profiles
- CD40LG: level 1 if csa54 = 1; otherwise 0
   inputs: STAT1/STAT1_complex (activates)
   Chea : TF binding sites profiles
- SEMA4A: level 1 if sa54 = 1; otherwise 0
   inputs: AP-1_phosphorylated (activates)
   Chea : TF binding sites profiles
- ICAM1: level 1 if csa9 = 1; otherwise 0
   inputs: RELA/NFKB1_complex_M1 macrophage : nucleus (activates)
   Reference hsa04668+3383
- CXCL1_M1 macrophage : Extracellular Space: level 1 if sa103 = 1; otherwise 0
   inputs: CXCL1_M1 macrophage : Secreted components (activates)
- RHOA: level 1 if csa386 = 1 and sa3838 = 0; otherwise 0
   inputs: GNA12/GNA13_complex (activates), PRKG1 (inhibits)
   PMID 17604107
- PTPN6: level 1 if csa396 = 1; otherwise 0
   inputs: HLA-B/LILRB1_complex (activates)
   Reference hsa04662+10288
- SYK: level 1 if sa3309 = 0; otherwise 0
   inputs: PTPN6 (inhibits)
   Reference hsa04662+6850
- PIK3AP1_phosphorylated: level 1 if sa3311 = 1; otherwise 0
   inputs: SYK (activates)
   Reference hsa04662+118788
- CRKL_phosphorylated: level 1 if csa462 = 1; otherwise 0
   inputs: JAK1/TYK2_complex (activates)
   PMID 9872990
- STAT5_phosphorylated: level 1 if csa462 = 1; otherwise 0
   inputs: JAK1/TYK2_complex (activates)
   PMID 9872990
- c-Myc_rna: level 1 if csa405 = 1 and csa9 = 1 and sa180 = 1; otherwise 0
   inputs: STAT5/CRKL_complex (activates), RELA/NFKB1_complex_M1 macrophage : nucleus (activates), ERK1_phosphorylated_M1 macrophage : nucleus (activates)
   PMID 29728695
- CXCL16: level 1 if csa9 = 1; otherwise 0
   inputs: RELA/NFKB1_complex_M1 macrophage : nucleus (activates)
   PMID 33880989
- LTA: level 1 if sa54 = 1; otherwise 0
   inputs: AP-1_phosphorylated (activates)
   Chea : TF binding sites profiles
- HMGB1: level 1 if csa66 = 1; otherwise 0
   inputs: STAT3/STAT3_complex (activates)
   Chea : TF binding sites profiles
- JAK2: level 1 if csa82 = 1 or csa272 = 1 or csa86 = 1 or csa92 = 1; otherwise 0
   inputs: IL6/IL6R/IL6ST_complex (activates), CCL21/CCR7_complex (activates), CCL2/CCR2_complex (activates), CXCR1/IL8_complex (activates)
   Reference hsa04630+3717 Reference hsa04630+9021 Reference hsa04062+729230
- JAK1: level 1 if csa314 = 1; otherwise 0
   inputs: IL11/IL11Ra/IL6ST_complex (activates)
   Reference hsa04630+3590
- osteoclastogenesis_signal_phenotype: level 1 if sa2461 = 1 or sa2448 = 1; otherwise 0
   inputs: IL1B_M1 macrophage : Secreted components (activates), IFNg_M1 macrophage : Secreted components (activates)
- proliferation/survival_signal_phenotype: level 1 if sa153 = 1 or sa15 = 1 or sa2447 = 1 or sa2457 = 1 or sa2876 = 1 or sa3111 = 1 or sa2455 = 1 or sa2454 = 1 or sa103 = 1; otherwise 0
   inputs: CXCL10 (activates), IL15 (activates), IL6_M1 macrophage : Secreted components (activates), IL18_M1 macrophage : Secreted components (activates), vcan (activates), AREG (activates), CSF2_M1 macrophage : Secreted components (activates), CCL2_M1 macrophage : Secreted components (activates), CXCL1_M1 macrophage : Secreted components (activates)
- apoptosis_signal_phenotype: level 1 if sa2451 = 1 or sa2456 = 1 or sa3655 = 1; otherwise 0
   inputs: FASL_M1 macrophage : Secreted components (activates), TNF_M1 macrophage : Secreted components (activates), LTA (activates)
- FASL_M1 macrophage : Extracellular Space: level 1 if sa2451 = 1; otherwise 0
   inputs: FASL_M1 macrophage : Secreted components (activates)
- Cell chemotaxis/migration_signal_phenotype: level 1 if sa256 = 1 or sa153 = 1 or sa157 = 1 or sa160 = 1 or sa107 = 1 or sa199 = 1 or sa220 = 1 or sa103 = 1 or sa2452 = 1 or sa252 = 1 or sa215 = 1 or sa2446 = 1; otherwise 0
   inputs: CCL20 (activates), CXCL10 (activates), CXCL11 (activates), CXCL9 (activates), CCL3 (activates), CCL5 (activates), MMP14 (activates), CXCL1_M1 macrophage : Secreted components (activates), IL8_M1 macrophage : Secreted components (activates), MMP3 (activates), MMP9 (activates), IL12_M1 macrophage : Secreted components (activates)